YNR021W (SGD:S000005304)
Organism: Saccharomyces cerevisiae S288C
Type: Gene Ontology causal activity model

Annotated activities:
- YNR021W has no recorded biological process [GO_REF:0000015]
- YNR021W has no recorded molecular function [GO_REF:0000015]
Other statements:
- YNR021W (located in endoplasmic reticulum) [PMID 26928762]